Selenocysteinyl-tRNA(Sec) biosynthesis in Methanococcus aeolicus (strain ATCC BAA-1280 / DSM 17508 / OCM 812 / Nankai-3)

Class: Aminoacyl-tRNA biosynthesis

Sub-pathway: L-seryl-tRNA(Sec) from L-serine and tRNA(Sec)
Step 1 of 1: Type-2 serine--tRNA ligase, gene serS (Maeo_1483), UniProt A6UX37, EC 6.1.1.11
  tRNA(Ser) + L-serine + ATP = L-seryl-tRNA(Ser) + AMP + diphosphate + H(+) [RHEA:12292]
  tRNA(Sec) + L-serine + ATP = L-seryl-tRNA(Sec) + AMP + diphosphate + H(+) [RHEA:42580]
  Cofactors: Zn(2+)
  Location: Cytoplasm
  Function: Catalyzes the attachment of serine to tRNA(Ser). Is also able to aminoacylate tRNA(Sec) with serine, to form the misacylated tRNA L-seryl-tRNA(Sec), which will be further converted into selenocysteinyl-tRNA(Sec) (By similarity).
